# MCAT, malonyl CoA:ACP acyltransferase (mitochondrial) (Homo sapiens)

Lipid-related gene in the LIPID MAPS Proteome Database (LMP001404). Gene ID 27349. UniProt Q8IVS2.

Synonyms: FASN2C; MCT; MT; NET62; fabD
Alternate names: malonyl-CoA-acyl carrier protein transacylase, mitochondrial; mitochondrial malonyltransferase; [Acyl-carrier-protein] malonyltransferase; mitochondrial malonyl CoA:ACP acyltransferase; malonyl-CoA:acyl carrier protein transacylase, mitochondrial
Map Location: 22q13.31
EC Number: 2.3.1.39
Summary: The protein encoded by this gene is found exclusively in the mitochondrion, where it catalyzes the transfer of a malonyl group from malonyl-CoA to the mitochondrial acyl carrier protein. The encoded protein may be part of a fatty acid synthase complex that is more like the type II prokaryotic and plastid complexes rather than the type I human cytosolic complex. Alternative splicing results in multiple transcript variants encoding different isoforms. [provided by RefSeq, Mar 2012]
Catalytic Activity: Malonyl-CoA + an [acyl-carrier-protein] = CoA + a malonyl-[acyl-carrier-protein].
Function: Catalyzes the transfer of a malonyl moiety from malonyl- CoA to the free thiol group of the phosphopantetheine arm of the mitochondrial ACP protein (NDUFAB1). This suggests the existence of the biosynthesis of fatty acids in mitochondrias.
Pathway: Lipid metabolism; fatty acid biosynthesis.
Similarity: Belongs to the type II malonyltransferase family.
Subcellular Location: Mitochondrion .
KEGG pathways: Fatty acid biosynthesis; Fatty acid metabolism; Metabolic pathways
GO function: [acyl-carrier-protein] S-malonyltransferase activity (IDA); poly(A) RNA binding (IDA); transferase activity (IDA)
GO process: fatty acid biosynthetic process (IDA); metabolic process (IDA)
GO component: mitochondrion (IDA)
Domains: Acyl transferase; Acyl transferase domain; Acyl transferase/acyl hydrolase/lysophospholipase; Malonyl-CoA ACP transacylase, ACP-binding